Organism: Homo sapiens

Regulation collected from pathway and interaction resources:
1. PSPN (Persephin) activates [this gene product] [CellTalkDB, Fantom5, HPMR, HPRD, Ramilowski2015, SIGNOR, STRING, Wang, connectomeDB2020, iTALK; PMID 11116144, 11544105]
2. RET (Proto-oncogene tyrosine-protein kinase receptor Ret) acts on [this gene product] [Cellinker; PMID 9883723]

Intercellular roles and location: adhesion, cell adhesion, cell surface, extracellular, intracellular, ligand, plasma membrane, plasma membrane transmembrane, receptor, secreted, transmembrane

Target: GFRA4
Identifier: Q9GZZ7
Protein name: GDNF family receptor alpha-4